Pathway figure: TGFB signaling and negative regulation in bone formation
Paper: TGF-β and BMP Signaling in Osteoblast Differentiation and Bone Formation. Guiqian Chen, et al. Int J Biol Sci. 2012;8(2):272-288. PMC3269610, F1
Automatic matches of the figure's words to Mus musculus gene names (unchecked): Pth, Samd4, tb, Smad7, Runx2

Caption: TGF-β signaling and negative regulation in bone formation. Canonical Smad-dependent TGF-β signaling first binds to receptor type II (R-II) and receptor type I (R-I), and then signaling transduces to their Smads. Activated Smads form a complex with Smad4 and then translocate into the nucleus where they interact with other transcription factors to trigger target gene expression. Smad7 disrupts the activated Smad2/3 to form a complex with Smad4. The non-Smad-dependent TAK1 signaling pathway also regulates bone formation. PTH binding activates PTH1R to stimulate several downstream effectors. PTH binding also drives internalization of PTH1R-TGFβRII complex, which attenuates both TGF-β and PTH signaling on bone development. Transcriptional factor cAMP response element binding protein (CREB) mediates PTH signaling in osteoblasts. P: phosphorylation; Ub: ubiquitination.
